CczA, Cytochrome P450 (MITE MITE0000510; uniprot UPI00409B85C5, genpept YAS72833.1)

Cofactors: NADP
N-hydroxylation of carbazole scaffold

Reaction 1: hydroxylation, oxidation. N-hydroxylation of carbazole
  c1ccc2c(c1)[nH]c1ccccc12 => On1c2ccccc2c2ccccc21 (N-hydroxylation of carbazole) [intermediate]
  COc1ccc2[nH]c3ccccc3c2c1Cl => COc1ccc2c(c1Cl)c1ccccc1n2O (N-hydroxylation of 3-methoxy-4-chlorocarbazole) [intermediate]
  COc1ccc2[nH]c3ccccc3c2c1 => COc1ccc2c(c1)c1ccccc1n2O (N-oxydation of 3-methoxychlorocarbazole) [intermediate]
  reaction SMARTS: [#6:1]12:[#7:9]:[#6:8]3:[#6:12]:[#6:13]:[#6:11]:[#6:10]:[#6:7]:3:[#6:5]:1:[#6:6]:[#6:4]:[#6:2]:[#6:3]:2>>[#6:1]12:[#7:9](-[#8]):[#6:8]3:[#6:12]:[#6:13]:[#6:11]:[#6:10]:[#6:7]:3:[#6:5]:1:[#6:6]:[#6:4]:[#6:2]:[#6:3]:2
  evidence: In vitro assay, Knock-out studies; doi:10.1021/acs.orglett.5c04621

References: doi:10.1021/acs.orglett.5c04621